PaaR regulon
Saccharomonospora viridis DSM 43017, RegPrecise 3

Biological process: Phenylacetic acid degradation
Effector: Phenylacetyl-CoA
Regulator family: TetR
Regulator locus tag: Svir_26580
Regulog: PaaR - Actinobacteria
Regulator type: Transcription factor
Regulation mode: repressor
Size: 10 genes in 3 operons
Method: comparative genomics reconstruction; positions are relative to the first gene's start codon

Regulated operons:
Operon paaI-paaK-paaR
  Site: AGTAACCGTCCATTCGGTCAGT at -42 (score 5.7)
  paaI (Svir_26560): Phenylacetic acid degradation protein PaaI, thioesterase
  paaK (Svir_26570): Phenylacetate-coenzyme A ligase (EC 6.2.1.30)
  paaR (Svir_26580): Transcriptional regulator of phenylacetic acid degradation, TetR family
Operon paaZ-paaA-paaB-paaC-paaD-paaE
  Site: ACTTCCTGAACGTTCGGTTGGT at -39 (score 5.7)
  paaZ (Svir_26540): Aldehyde dehydrogenase (EC 1.2.1.3), PaaZ
  paaA (Svir_26530): Phenylacetate-CoA oxygenase, PaaA subunit
  paaB (Svir_26520): Phenylacetate-CoA oxygenase, PaaB subunit
  paaC (Svir_26510): Phenylacetate-CoA oxygenase, PaaC subunit
  paaD (Svir_26500): Phenylacetate-CoA oxygenase, PaaD subunit
  paaE (Svir_26490): Probable phenylacetic acid degradation NADH oxidoreductase paaE (EC 1.-.-.-)
Operon paaH
  Site: ACTGACCGAATGGACGGTTACT at -116 (score 5.7)
  paaH (Svir_26550): 3-hydroxybutyryl-CoA dehydrogenase (EC 1.1.1.157)
